Curated chemical-gene interactions, Comparative Toxicogenomics Database
Organism: Cricetulus griseus

The compound results in increased activity of protein:
- AHR (PMID 18835349)

The compound analog affects the mutagenesis of gene:
- HPRT1 (PMID 11765016)

The compound results in increased mutagenesis of gene:
- HPRT1 (PMID 17525473)

Interactions in context:
- [the compound results in increased mutagenesis of HPRT1 gene] which results in increased susceptibility to Thioguanine (PMID 6777686)

Effects on cell and tissue processes:
- the compound results in decreased cellular metabolic process, in Lung, Cell Line, Transformed (PMID 31733235)
- [[Phenobarbital co-treated with beta-Naphthoflavone] results in increased metabolism of the compound] which results in increased cellular response to DNA damage stimulus, in Lung, Fibroblasts, Cell Line (PMID 30842367)
- [[Phenobarbital co-treated with beta-Naphthoflavone] results in increased metabolism of the compound] which results in increased micronucleus organization, in Lung, Fibroblasts, Cell Line (PMID 30842367)

Compound: Benzo(a)pyrene (MeSH D001564)
